MNXR155554: Diacylglycerol acylhydrolase (18:0/18:3(9Z,12Z,15Z))

Reaction: 1,2-Diacyl-sn-glycerol(18:0/18:3(9Z,12Z,15Z)) + H2O = (9Z,12Z,15Z)-octadecatrienoate + 1-monoacylglycerol (18:0)
Not balanced or not checked.
Compounds:
- 1,2-Diacyl-sn-glycerol(18:0/18:3(9Z,12Z,15Z)) (MNXM1091536; biggM:12dgr180183n3)
- H2O (WATER; mnx:WATER), H2O, charge 0, SMILES [H]O[H]
- (9Z,12Z,15Z)-octadecatrienoate (MNXM1108303; chebi:32387), C18H29O2, charge -1, SMILES CC/C=C\C/C=C\C/C=C\CCCCCCCC(=O)[O-]
- 1-monoacylglycerol (18:0) (MNXM147679; biggM:mag180)

The same reaction in each source database:
- BiGG DAGAH_STC_ALNA_c (Diacylglycerol acylhydrolase (18:0/18:3(9Z,12Z,15Z))): H+ + Alpha-Linolenic acid, C18:3, n-3 + 1-monoacylglycerol (18:0) = H2O H2O + 1,2-Diacyl-sn-glycerol(18:0/18:3(9Z,12Z,15Z))
